Bicuculline
organism not stated, Comparative Toxicogenomics Database, MeSH D001640

Interactions in context:
- [Bicuculline co-treated with 4-Aminopyridine co-treated with Dizocilpine Maleate] results in decreased susceptibility to PLAT protein (PMID 19911010)
